Slitrk4 (MGI:MGI:2442509)
Organism: Mus musculus
Type: Gene Ontology causal activity model

Annotated activities:
- Slitrk4 acts causally upstream of or within axonogenesis [direct assay: PMID 14550773]
Other statements:
- Slitrk4 (located in membrane) [sequence similarity: PMID 14550773]